Regulatory module: Module M10.24: phosphate ion transport
Species: Corynebacterium glutamicum ATCC 13032
Database: Abasy Atlas
Enriched processes: phosphate ion transport (GO:0006817, q = 3.1e-02)
Method: natural decomposition of the regulatory network into locally independent modules

Genes:
- OasR: MarR family transcriptional regulator
- cg0926: ABC-type cobalamin/Fe3+-siderophores transport system, permease component
- cg1176
- cg2842: phosphate uptake regulator
